Caption: Integrated transcriptomic and metabolomic analysis of flavone and flavonol biosynthesis pathways in sweet potato (Ipomoea batatas L.) leaves under drought stress at different growth stages. Heatmaps show the log2 fold changes of gene expression (squares) and metabolite abundance (ovals) derived from transcriptomic and metabolomic data in the following pairwise comparisons: CK (control; soil moisture maintained at 75 ± 5% field capacity (FC) throughout the growth period); DS1 (drought stress; soil moisture maintained at 45 ± 5% FC for 15 days during the branching and tuber formation stage, 55–70 days after planting); and DS2 (drought stress; soil moisture maintained at 45 ± 5% FC for 15 days during the storage root expansion stage, 90–105 days after planting)
Paper: Unveiling Stage-Specific Flavonoid Dynamics Underlying Drought Tolerance in Sweet Potato (Ipomoea batatas L.) via Integrative Transcriptomic and Metabolomic Analyses. Tao Yin, et al. Plants (Basel). 2025 Aug;14(15). PMC12349511, F8
Pathway figure: Integrated transcriptomic and metabolomic analysis of flavone and flavonol biosynthesis pathways in sweet potato (Ipomoea batatas L
